Organism: Mus musculus
Source: UbiBrowser, known E3 ligase substrates

Substrates (3):
- Cd274 (CD274 antigen): PMID 34400221
- Lin28b (lin-28 homolog B): PMID 33978933
- Prkdc (protein kinase, DNA activated, catalytic polypeptide): PMID 34400221

E3 family: SINGLE_OTHER
E3 ubiquitin ligase: Rnf144a (ring finger protein 144A)
